Regulon: FadP regulon
Organism: Cupriavidus taiwanensis
Source: RegPrecise 3
Regulator type: Transcription factor
Size: 36 genes in 15 operons
Method: comparative genomics reconstruction; positions are relative to the first gene's start codon
Biological process: Fatty acid degradation
Regulator family: TetR
Regulator locus tag: RALTA_A0402
Regulog: FadP - Ralstonia

Regulated operons:
Operon fadD2
  Site: TAGAACGATCGTTCGG at -73 (score 5.4)
  fadD2 (RALTA_A2284): Long-chain-fatty-acid--CoA ligase (EC 6.2.1.3)
Operon etfD
  Site: AAGAACGACCGTTCCA at -288 (score 5.1)
  etfD (RALTA_A1245): Electron transfer flavoprotein-ubiquinone oxidoreductase (EC 1.5.5.1)
Operon etfB-etfA-acdH2
  Site: TAGTACGATCGTTCGA at -98 (score 5.5)
  etfB (RALTA_A0795): Electron transfer flavoprotein, beta subunit
  etfA (RALTA_A0796): Electron transfer flavoprotein alpha subunit
  acdH2 (RALTA_A0797): Acyl-CoA dehydrogenase (EC 1.3.99.3)
Operon fadP-acdH-acdB-acdA-degV-echH
  Site: CTGAACGACCGTTCTT at -141 (score 4.9)
  fadP (RALTA_A0402): Predicted transcriptional regulator for fatty acid degradation FadP, TetR family
  acdH (RALTA_A0403): Acyl-CoA dehydrogenase (EC 1.3.99.3)
  acdB (RALTA_A0404): Enoyl-CoA hydratase (EC 4.2.1.17) / 3,2-trans-enoyl-CoA isomerase (EC 5.3.3.8) / 3-hydroxyacyl-CoA dehydrogenase (EC 1.1.1.35)
  acdA (RALTA_A0405): 3-ketoacyl-CoA thiolase (EC 2.3.1.16) @ Acetyl-CoA acetyltransferase (EC 2.3.1.9)
  degV (RALTA_A0406): conserved hypothetical protein, DegV family
  echH (RALTA_A0407): Enoyl-CoA hydratase (EC 4.2.1.17)
Operon RSc1772-h16_A1555-Rsc1773
  Site: TCGAACGATCGTTCAC at -97 (score 5.3)
  RSc1772 (RALTA_A1480): Alpha/beta hydrolase fold-3 domain protein
  h16_A1555 (RALTA_A1481): conserved hypothetical protein, UPF0065
  Rsc1773 (RALTA_A1482): putative 4-hydroxybenzoyl-CoA thioesterase
Operon fadB-pncA-fadA-paaI-acdH3
  Site: TTGAACGACCGTGCTA at -218 (score 5.5)
  fadB (RALTA_A1467): Enoyl-CoA hydratase (EC 4.2.1.17) / Delta(3)-cis-delta(2)-trans-enoyl-CoA isomerase (EC 5.3.3.8) / 3-hydroxyacyl-CoA dehydrogenase (EC 1.1.1.35) / 3-hydroxybutyryl-CoA epimerase (EC 5.1.2.3)
  pncA (RALTA_A1468): Nicotinamidase (EC 3.5.1.19)
  fadA (RALTA_A1469): 3-ketoacyl-CoA thiolase (EC 2.3.1.16)
  paaI (RALTA_A1470): phenylacetic acid degradation protein PaaI
  acdH3 (RALTA_A1471): Acyl-CoA dehydrogenase (EC 1.3.99.3)
Operon acsA
  Site: TAGAACGATCGTTCGC at -95 (score 5.5)
  acsA (RALTA_A1174): Acetyl-coenzyme A synthetase (EC 6.2.1.1)
Operon nppD
  Site: TCGAACGACCGTTCAC at -58 (score 5.2)
  nppD (RALTA_A0233): 2-nitropropane dioxygenase NPD
Operon liuR
  Site: ACGAACGACCGTTCAC at -32 (score 4.9)
  liuR (RALTA_A0108): Predicted transcriptional regulator LiuR of leucine degradation pathway, MerR family
Operon Rmet_0145
  Site: GCGAACGATCGTTCTA at -43 (score 5.5)
  Rmet_0145 (RALTA_A0160): TesB-like acyl-CoA thioesterase 2
Operon paaH1-paaG4-BPSL1236-BPSL1235
  Site: ACGTACGATCGTGCTA at -31 (score 4.9)
  paaH1 (RALTA_A1087): 3-hydroxybutyryl-CoA dehydrogenase, phenylacetic acid degradation
  paaG4 (RALTA_A1086): Enoyl-CoA hydratase (EC 4.2.1.17)
  BPSL1236 (RALTA_A1085): Putative phosphoglycerate mutase
  BPSL1235 (RALTA_A1084): Phosphotransferase enzyme family protein
Operon fadD1
  Site: TCGAACGACCATTCAG at -35 (score 4.7)
  fadD1 (RALTA_A2744): Long-chain-fatty-acid--CoA ligase (EC 6.2.1.3)
Operon RSc2046-acdQ-acdP-maoC-echI
  Sites: ACGAACGGTCGTTCTA at -87 (score 5.4); TAGCACGACCGTTCAC at -64 (score 5.2)
  RSc2046 (RALTA_A1050): conserved hypothetical protein, DUF1178
  acdQ (RALTA_A1051): Acyl-CoA dehydrogenase (EC 1.3.99.-)
  acdP (RALTA_A1052): acyl-CoA dehydrogenase domain protein
  maoC (RALTA_A1053): Putative (R)-specific enoyl-CoA hydratase, MaoC- like
  echI (RALTA_A1054): MaoC domain protein dehydratase
Operon bktB-RSc1638
  Site: AAGTACGACCGTTCAC at -72 (score 4.6)
  bktB (RALTA_A1359): 3-ketoacyl-CoA thiolase (EC 2.3.1.16)
  RSc1638 (RALTA_A1360): hypothetical protein
Operon alkK
  Sites: GCGAACGACCGTCCAA at -73 (score 4.6); TAGTACGGTTGTTCGT at -54 (score 4.4)
  alkK (RALTA_A1460): Medium-chain-fatty-acid-CoA ligase
